Organism: Mus musculus
Source: PhosphoSitePlus regulatory sites

Modified sites with a known effect (3):
- Y757 phosphorylation: STASTVQySTVVHSG | function: activity, induced; molecular association, regulation; phosphorylation | process: signaling pathway regulation; transcription, altered | protein binding: SOCS3 (induced); SHP-2 (induced) | note: protection from bacterial infection, promotes increases in IFN-gamma levels; SHP-2 phosphorylation; regulates Src and MAPK/ERK signaling | PMID 12070777; 12593670; 36947594
- Y812 phosphorylation: EILPRQPyFKQNCSQ | process: transcription, altered; signaling pathway regulation | note: regulates Src and MAPK/ERK signaling | PMID 36947594
- Y904 phosphorylation: DEEIPKSyLPQTVRQ | process: transcription, altered; signaling pathway regulation | note: regulates Src and MAPK/ERK signaling | PMID 36947594

Protein: Il6st (interleukin 6 signal transducer)
Protein type: Membrane protein, integral; Receptor, cytokine
UniProt: Q00560
